ZNF783 (Homo sapiens): relations recorded in Comparative Toxicogenomics Database

ZNF783 is affected by 17beta-estradiol [PMID 31614463]; N(alpha)-methyl-L-tryptophan [PMID 31054353]; acrylamide [PMID 32763439]; crotonaldehyde [PMID 20471460]; iron dichloride [PMID 35984750]; leflunomide [PMID 28988120]; silicon dioxide [PMID 25351596].